MNXR164412: reaction in the MetaNetX namespace

Reaction: a reduced flavin + O2 + omega-oxophylloquinone = an oxidized flavin + omega-carboxyphylloquinone + H2O
Not balanced or not checked.

The same reaction in each source database:
- MetaCyc RXN-19683: omega-oxophylloquinone + a reduced [NADPH-hemoprotein reductase] + dioxygen => an oxidized [NADPH-hemoprotein reductase] + H2O + omega-carboxyphylloquinone + H+
